MNXR166360: 3-oxoacid CoA-transferase

Reaction: succinyl-CoA + a 3-oxo acid = succinate + a 3-oxoacyl-CoA
Not balanced or not checked.
Compounds:
- succinyl-CoA (MNXM1104774; chebi:57292), C25H35N7O19P3S, charge -5, SMILES CC(C)(COP(=O)([O-])OP(=O)([O-])OC[C@H]1O[C@@H](N2C=NC3=C2N=CN=C3N)[C@H](O)[C@@H]1OP(=O)([O-])[O-])[C@@H](O)C(=O)NCCC(=O)NCCSC(=O)CCC(=O)[O-]
- a 3-oxo acid (MNXM729543; chebi:35973), C3H2O3*, charge -1, SMILES [*]C(=O)CC(=O)[O-]
- succinate (MNXM25; chebi:30031), C4H4O4, charge -2, SMILES O=C([O-])CCC(=O)[O-]
- a 3-oxoacyl-CoA (MNXM728004; chebi:90726), C24H33N7O18P3S*, charge -4, SMILES [*]C(=O)CC(=O)SCCNC(=O)CCNC(=O)[C@H](O)C(C)(C)COP(=O)([O-])OP(=O)([O-])OC[C@H]1O[C@@H](N2C=NC3=C2N=CN=C3N)[C@H](O)[C@@H]1OP(=O)([O-])[O-]
EC numbers: 2.8.3.5 (3-oxoacid CoA-transferase)

The same reaction in each source database:
- Rhea 24564: a 3-oxo acid + succinyl-CoA = a 3-oxoacyl-CoA + succinate
